A KEGG ortholog group

[Diseases]
  Retinitis pigmentosa (H00527)
  Usher syndrome (H00779)

[Functional classification]
  KEGG Orthology (KO) > Brite Hierarchies > Protein families: signaling and cellular processes > Cilium and associated proteins
  Cilium and associated proteins > Primary cilia and associated proteins > USH complex and associated proteins

The ortholog described above: usherin
KEGG ortholog K19636
Symbol: USH2A

[Genes in model organisms]
  Homo sapiens (human): USH2A
  Mus musculus (house mouse): Ush2a
  Rattus norvegicus (rat): Ush2a
  Danio rerio (zebrafish): ush2a

[Cross-references]
  GO: 0005518

[References]
  Bhattacharya G et al. A domain-specific usherin/collagen IV interaction may be required for stable integration into the basement membrane superstructure. J Cell Sci 117:233-42 (2004) doi:10.1242/jcs.00850
  Liu X et al. Usherin is required for maintenance of retinal photoreceptors and normal development of cochlear hair cells. Proc Natl Acad Sci U S A 104:4413-8 (2007) doi:10.1073/pnas.0610950104
